Pyriminobac-methyl
KEGG compound C18486

[Properties]
* Formula: C17H19N3O6
* Exact mass: 361.1274
* Mol weight: 361.3493

[Classification]
* Pesticides > Pesticides > Herbicides > Benzoic acid herbicides

[Cross-references]
* CAS: 147411-69-6
* PubChem: 124489160
* ChEBI: 81780
